MNXR187932: reaction in the MetaNetX namespace

Reaction: (31R)-8-ethyl-71,71-dihydroxy-12-methylbacteriochlorophyllide c (MNXM1100564) + 5'-deoxyadenosine (MNXM1103313) + L-methionine (MNXM738804) = (31R)-8-ethyl-71-12-methylbacteriochlorophyllide c (MNXM1100791) + S-adenosyl-L-methionine (MNXM1363767) + H2O (WATER)
Not balanced or not checked.

The same reaction in each source database:
- ModelSEED rxn48325: H2O + S-Adenosyl-L-methionine + (31R)-8-ethyl-71-12-methylbacteriochlorophyllide c = L-Methionine + H+ + 5'-Deoxyadenosine + (31R)-8-ethyl-71,71-dihydroxy-12-methylbacteriochlorophyllide c
